Molecular mechanisms and pathways associated with PCa bone metastasis cells (By Figdraw)
Molecular mechanisms and targeted therapy for the metastasis of prostate cancer to the bones (Review). Yankai Xu, et al. Int J Oncol. 2024 Nov;65(5). PMC11419411, F2

Molecular mechanisms and pathways associated with PCa bone metastasis cells (By Figdraw). RANKL, FN14, Cdk5 and Integrins act with their corresponding receptors or ligands to promote PCa bone metastasis through the NF-κB signaling pathway; FZD8 and TBX2 regulate PCa bone metastasis through the Wnt/β-catenin signaling pathway; IFITM3 and Smad4 promote bone metastasis of PCa through the TGF-β signaling pathway; MAZ plays an important role in promoting bone metastasis of PCa through the KRas signaling axis. PCa, prostate cancer. RANKL, receptor activator of nuclear factor-κB ligand; FN14, TNFRSF12A; Cdk5, cyclin-dependent kinase 5; NF-κB, nuclear factor-κB; FZD8, frizzled class receptor 8; TBX2, T-Box transcription factor 2; IFITM3, interferon-induced transmembrane protein 3; TGF-β, transforming growth factor β; MAZ, zinc finger protein

Text mining of the figure suggests these Homo sapiens genes: CDK5, TNF, FZD8, CCL5, MAZ, KRAS, STAT3, CTNNB1, TBX2, SMAD4, IFITM3
